CEACAM19 (Homo sapiens): relations recorded in Comparative Toxicogenomics Database

CEACAM19 is affected by 2,2',5,5'-tetrachlorobiphenyl [PMID 36804509]; Arsenic [PMID 25304211]; Lactic Acid [PMID 30851411]; N(alpha)-methyl-L-tryptophan [PMID 31054353]; Resveratrol [PMID 23557933]; aflatoxin B1 [PMID 30157460]; aristolochic acid A [PMID 33212167]; benzo[a]pyrene [PMID 22316170, 27901495, 32234424]; cisplatin [PMID 27392435]; copper(II) sulfate [PMID 19549813]; dimethyl sulfoxide [PMID 24834073]; sodium arsenite [PMID 34032870]; sunitinib [PMID 31533062].